Dibutyl Phthalate
Macaca mulatta, Comparative Toxicogenomics Database, MeSH D003993

Dibutyl Phthalate results in decreased expression of mRNA:
- CYP17A1, INSL3, NR5A1, STAR (PMID 25450860)

Dibutyl Phthalate results in increased expression of mRNA:
- INHBB (PMID 25450860)

Dibutyl Phthalate results in decreased expression of protein:
- UCHL1 (PMID 25450860)

Effects on cell and tissue processes:
- Dibutyl Phthalate results in decreased apoptotic process, in Seminiferous Tubules (PMID 25450860)
- [Dibutyl Phthalate affects germ cell development] which affects Sertoli cell proliferation, in Testis (PMID 25450860)
- [Dibutyl Phthalate affects germ cell development] which results in decreased spermatogonial cell division, in Testis (PMID 25450860)
- [[Dibutyl Phthalate affects germ cell development] which results in decreased spermatogonial cell division] which results in decreased expression of UCHL1 protein, in Testis (PMID 25450860)
- Dibutyl Phthalate results in decreased seminal vesicle development, in Testis (PMID 25450860)
- [Dibutyl Phthalate results in decreased seminal vesicle development] which results in decreased abundance of Androgens, in Testis (PMID 25450860)
